Type: natural product

Targets:
1. histone deacetylase 1 [HDAC1] (inhibitor, inhibition; pKi 10.4; human; PMID 20139990)
2. histone deacetylase 2 [HDAC2] (inhibitor, inhibition; pKi 9.9; human; PMID 20139990)
3. histone deacetylase 2 [HDAC2] (inhibitor, inhibition; pEC50 6.9; human; PMID 17868033)
4. histone deacetylase 3 [HDAC3] (inhibitor, inhibition; pKi 9.6; human; PMID 20139990)
5. histone deacetylase 3 [HDAC3] (inhibitor, inhibition; pEC50 7.4; human; PMID 17868033)
6. histone deacetylase 3 [HDAC3] (inhibitor, inhibition, non-selective; pEC50 7.5; human; PMID 17868033)
7. histone deacetylase 8 [HDAC8] (inhibitor, inhibition; pKi 7.3; human; PMID 20139990)
8. histone deacetylase 8 [HDAC8] (inhibitor, inhibition; pEC50 6.2; human; PMID 17868033)

Ligand: apicidin